IFNA1: pathway-derived functional interactions
Reactome functional interaction network. Organism: Homo sapiens.

IFNA1 acts on [activation, catalysis, inhibition, same complex, shared input] IFNAR2, JAK1, STAT2.
IFNA1 acts on [catalysis, inhibition, same complex, shared input] IFNAR1, TYK2.
IFNA1 acts on and is acted on by [catalysis, shared input] IFNA10, IFNA14, IFNA16, IFNA17, IFNA2, IFNA21, IFNA4, IFNA5, IFNA6, IFNA7, IFNA8, IFNB1.
IFNA1 acts on and is inhibited (-) by [activation, catalysis, inhibition, same complex, shared input] STAT1.
IFNA1 is acted on by [catalysis] PTPN1.
IFNA1 is functionally linked, without direction, to [catalysis, inhibition] PTPN11, PTPN6.
IFNA1 is functionally linked, without direction, to [same complex, same reaction, shared input] SOCS1, SOCS3.
IFNA1 is functionally linked, without direction, to [same complex, shared input] JAK2.
IFNA1 is functionally linked, without direction, to [same reaction] FOS, JUN, NFATC1, NFATC2, NFATC3.
IFNA1 is inhibited by (-) [inhibition] RPS27A, UBA52, UBB, UBC.